Siderophore biosynthesis in Cupriavidus metallidurans (strain ATCC 43123 / DSM 2839 / NBRC 102507 / CH34) (Ralstonia metallidurans)

Class: Siderophore biosynthesis

Member: N-(2-amino-2-carboxyethyl)-L-glutamate synthase, gene sbnA (Rmet_1117), UniProt Q44004, EC 2.5.1.140
  O-phospho-L-serine + L-glutamate = N-[(2S)-2-amino-2-carboxyethyl]-L-glutamate + phosphate + H(+) [RHEA:52384]
  Cofactors: pyridoxal 5'-phosphate
  Function: Catalyzes the synthesis of N-((2S)-2-amino-2-carboxyethyl)-L-glutamate (ACEGA) from O-phospho-L-serine and L-glutamate.
  Evidence for the pathway: by similarity
